nipbla (ZFIN:ZDB-GENE-060526-121)
Organism: Danio rerio
Type: Gene Ontology causal activity model

Annotated activities:
- nipbla has chromatin loop anchoring activity [PMID 25255084]
- nipbla acts causally upstream of or within heart jogging [PMID 22039349]
- nipbla acts causally upstream of or within embryonic viscerocranium morphogenesis [PMID 25378554]
- nipbla acts causally upstream of or within embryonic pectoral fin morphogenesis [PMID 25255084]
- nipbla acts causally upstream of or within digestive tract development [PMID 22039349]
- nipbla acts causally upstream of or within heart development [PMID 22039349]